A KEGG ortholog group

[Functional classification]
* KEGG Orthology (KO) > Not Included in Pathway or Brite > Poorly characterized > General function prediction only

The ortholog described above: abhydrolase domain-containing protein 15
KEGG ortholog K13707
Symbol: ABHD15

[Genes in model organisms]
* Homo sapiens (human): ABHD15
* Mus musculus (house mouse): Abhd15
* Rattus norvegicus (rat): Abhd15
* Danio rerio (zebrafish): 110437708, abhd15a
